Participants:
- okaramine A: CHEBI:232464; formula C32H32N4O3, charge 0; SMILES C=CC(C)(C)N1c2ccccc2[C@@]2(O)C[C@H]3C(=O)N4/C=C\C(C)(C)c5[nH]c6ccccc6c5/C=C\4C(=O)N3[C@@H]12
- 2-oxoglutarate [2-oxoglutarate(2−)]: CHEBI:16810; formula C5H4O5, charge -2; SMILES O=C([O-])CCC(=O)C(=O)[O-]
- O2 [dioxygen]: CHEBI:15379; formula O2, charge 0; SMILES O=O
- okaramine E: CHEBI:232465; formula C32H32N4O4, charge 0; SMILES CC1(C)/C=C\N2C(=O)[C@@H]3C[C@]4(O)c5ccccc5N5C(C)(C)C(CO)[C@]54N3C(=O)/C2=C/c2c1[nH]c1ccccc21
- succinate [succinate(2−)]: CHEBI:30031; formula C4H4O4, charge -2; SMILES O=C([O-])CCC(=O)[O-]
- CO2 [carbon dioxide]: CHEBI:16526; formula CO2, charge 0; SMILES O=C=O
Reaction SMILES (left to right): C=CC(C)(C)N1C2=C(C=CC=C2)[C@@]2(O)C[C@H]3C(=O)N4/C=C\C(C)(C)C5=C(/C=C\4C(=O)N3[C@@H]12)C1=C(C=CC=C1)N5.O=C([O-])CCC(=O)C(=O)[O-].O=O>>CC1(C)/C=C\N2C(=O)[C@@H]3C[C@]4(O)C5=C(C=CC=C5)N5C(C)(C)C(CO)[C@]54N3C(=O)/C2=C/C2=C1NC1=C2C=CC=C1.O=C([O-])CCC(=O)[O-].O=C=O
Status: approved, chemically balanced.

Enzymes curated in Swiss-Prot (1 proteins, 1 organisms):
- Penicillium ochrochloron: okaE, Iron/alpha-ketoglutarate-dependent dioxygenase okaE (A0A2Z5U507; physiological direction left-to-right; experimental; PMID:28631282)

Literature: PMID:28631282

These participants make up RHEA:83275: okaramine A + 2-oxoglutarate + O2 = okaramine E + succinate + CO2
